Intestinal barrier dysfunction triggers, such as endotoxin and severe burns, may induce the release of Metrnl from vascular endothelium
Metrnl protects intestinal barrier function by regulating tight junctions via the IKKβ/IκBα/NFκB/MLCK/MLC signaling pathway. Zhi-Yong Li, et al. Cell Death Discov. 2025;11(NA). PMC11979045, F0

Intestinal barrier dysfunction triggers, such as endotoxin and severe burns, may induce the release of Metrnl from vascular endothelium. This leads to an increase in circulating Metrnl. Both circulating Metrnl and local Metrnl inhibit inflammation and the IKKβ/IκBα/NFκB/MLCK/MLC signaling pathway in enterocytes, thereby protecting tight junctions from disruption caused by endotoxin or burns

Automatic matches of the figure's words to Homo sapiens gene names (unchecked): METRNL, MLC1, MYLK, MYLK2, MYLK3, NFKB1, RELA, RELB, REL, NFKB2, CHUK, IKBKB, IKBKG, IKBKE, TBK1
